Labetalol
Ovis aries, Comparative Toxicogenomics Database, MeSH D007741

Effects on cell and tissue processes:
- Labetalol inhibits the reaction [Norepinephrine results in increased regulation of blood pressure], in Cardiovascular System (PMID 1671324)
- Labetalol inhibits the reaction [Norepinephrine results in increased vasoconstriction], in Uterus, Blood Vessels (PMID 1671324)
